Possible Homo sapiens genes, matched automatically to the figure's text: GCK, PGLS, PGD, HPD, RBKS, TKT, RPE, RPIA, PGM1, F2, TALDO1, TPI1, PSPH

Caption: Metabolic reprogramming for NADPH production. Integration of transcriptomic, hepatic and serum metabolomic, and KEGG pathway data for (A) the PPP, and (B) serine and folate metabolism. The color scale represents the log2(fold-change) for genes and metabolites. Yellow identifies converging metabolites and gray indicates metabolites not measured or detected. Genes are identified as rectangles and metabolites as circles. The upper left corner provides the maximum AhR enrichment fold-change and upper right corner indicates the highest pDRE MSS. Circles contain the P-value for detected metabolites. An expandable and interactive version that provides additional complementary information can be viewed at http://dbzach.fst.msu.edu/index.php/supplementarydata.html. C, Expression of hepatic Phgdh was confirmed by QRTPCR. Bars represent mean + SEM (n = 5). Asterisks (*) indicates P ≤ .05 compared with vehicle determined by 1-way ANOVA followed by Dunnett’s post hoc test.
Paper: Pyruvate Kinase Isoform Switching and Hepatic Metabolic Reprogramming by the Environmental Contaminant 2,3,7,8-Tetrachlorodibenzo-p-Dioxin. Rance Nault, et al. Toxicol Sci. 2016 Feb;149(2):358-371. PMC4900217, F6
Pathway figure: Metabolic reprogramming for NADPH production
